Category: Intravascular hemolysis
Organism: Homo sapiens
Source: DisGeNet, disease

Members (6):
ATP7A, G6PD, HMOX1, HP, SLC40A1, SOD1